Kpnb1: innate immunity interactions
Curated in InnateDB. Organism: Mus musculus.

Eed physically associates with Kpnb1 (physical association). coimmunoprecipitation, stem cell, embryo, PMID 24457600